phenylglyoxylate dehydrogenase alpha subunit
KEGG ortholog K18355
Symbol: padG
EC: 1.2.1.58

[Reactions catalysed]
- alpha-Oxo-benzeneacetic acid + CoA + NAD+ <=> Benzoyl-CoA + CO2 + NADH + H+ (R02450)

[Pathways]
- Phenylalanine metabolism (map00360)
- Metabolic pathways (map01100)

[Functional classification]
- Enzymes > 1. Oxidoreductases > 1.2  Acting on the aldehyde or oxo group of donors > 1.2.1  With NAD+ or NADP+ as acceptor > 1.2.1.58  phenylglyoxylate dehydrogenase (acylating)
- Enzymes of 2-oxocarboxylic acid metabolism [br01601.html] > 2-Oxoacid oxidizing enzymes

[Cross-references]
- GO: 0047110

[References]
- Hirsch W et al. Phenylglyoxylate:NAD+ oxidoreductase (CoA benzoylating), a new enzyme of anaerobic phenylalanine metabolism in the denitrifying bacterium Azoarcus evansii. Eur J Biochem 251:907-15 (1998) PMID:9490067
